L-Norvaline (cpd01258) in ModelSEED biochemistry

formula C5H11NO2, charge 0, mass 117.0; SMILES CCC[C@H]([NH3+])C(=O)[O-]; InChIKey SNDPXSYFESPGGJ-BYPYZUCNSA-N

Synonyms: (2S)-2-ammoniopentanoate; (S)-2-Aminopentanoic acid; L-(+)-2-aminovaleric acid; L-2-Aminopentanoic acid; L-2-Aminovaleric acid; L-2-aminopentanoate; L-2-aminopentanoic acid; a-amino-N-valeric acid

KEGG C01826; MetaCyc L-2-AMINOPENTANOIC-ACID; ChEBI 58441

Formed in:
- H2O + NAD + (2S)-2-{[1-(R)-Carboxyethyl]amino}pentanoate <=> NADH + Pyruvate + H+ + L-Norvaline (rxn02650, EC 1.5.1.28)
- L-Kynurenine + 2-Oxovalerate => H2O + Kynurenate + L-Norvaline (rxn56014)
- L-Kynurenine + 2-Oxovalerate <=> 4-(2-Aminophenyl)-2,4-dioxobutanoate + L-Norvaline (rxn56015)
Consumed in:
- H2O + NAD + L-Norvaline <=> NADH + NH3 + H+ + 2-Oxovalerate (rxn50595)
- NH3 + L-Norvaline => 2 H2O + H+ + 2-aminopentanenitrile (rxn51248)
- H2O + O2 + L-Norvaline => NH3 + H2O2 + 2-Oxovalerate (rxn55016)